MNXR200164: reaction in the MetaNetX namespace

Reaction: (3R,4R)-3,4-dihydroxy-3,4-dihydrobenzoate + a reduced two electron carrier = (4R,5R)-4,5-dihydroxycyclohex-1-ene-1-carboxylate + Acceptor
Not balanced or not checked.
Compounds:
- (3R,4R)-3,4-dihydroxy-3,4-dihydrobenzoate (MNXM146326; chebi:75717), C7H7O4, charge -1, SMILES O=C([O-])C1=C[C@@H](O)[C@H](O)C=C1
- a reduced two electron carrier (MNXM36; metacycM:Donor-H2), H4*, charge 0, SMILES [H][*]([H])([H])[H]
- (4R,5R)-4,5-dihydroxycyclohex-1-ene-1-carboxylate (MNXM1559950; metacycM:CPD-26185), C7H9O4, charge -1, SMILES O=C([O-])C1=CC[C@@H](O)[C@H](O)C1
- Acceptor (MNXM8975; keggC:C00028)

The same reaction in each source database:
- MetaCyc RXN-23621: (3R,4R)-3,4-dihydroxycyclohexa-1,5-diene-1-carboxylate + a reduced two electron carrier => (4R,5R)-4,5-dihydroxycyclohex-1-ene-1-carboxylate + an oxidized electron carrier
